MNXR194445: [mycofactocin precursor peptide]-tyrosine decarboxylase

Reaction: 5'-deoxyadenosine + [mycofactocin precursor peptide]-C-terminal glycyl-N-{[2-(4-hydroxyphenyl)ethenyl]-3-methylbutanamide} + CO2 + L-methionine = [mycofactocin precursor peptide]-C-terminal glycyl-L-valyl-L-tyrosine + S-adenosyl-L-methionine
Not balanced or not checked.
Compounds:
- 5'-deoxyadenosine (MNXM1103313; chebi:17319), C10H13N5O3, charge 0, SMILES C[C@H]1O[C@@H](N2C=NC3=C2N=CN=C3N)[C@H](O)[C@@H]1O
- [mycofactocin precursor peptide]-C-terminal glycyl-N-{[2-(4-hydroxyphenyl)ethenyl]-3-methylbutanamide} (MNXM1135028; rheaG:16816)
- CO2 (MNXM13; chebi:16526), CO2, charge 0, SMILES O=C=O
- L-methionine (MNXM738804; chebi:57844), C5H11NO2S, charge 0, SMILES CSCC[C@H]([NH3+])C(=O)[O-]
- [mycofactocin precursor peptide]-C-terminal glycyl-L-valyl-L-tyrosine (MNXM1135027; rheaG:16815)
- S-adenosyl-L-methionine (MNXM1363767; chebi:59789), C15H23N6O5S, charge 1, SMILES C[S+](CC[C@H]([NH3+])C(=O)[O-])C[C@H]1O[C@@H](N2C=NC3=C2N=CN=C3N)[C@H](O)[C@@H]1O
EC numbers: 1.3.98.7 ([mycofactocin precursor peptide]-tyrosine decarboxylase)

The same reaction in each source database:
- Rhea 65492: [mycofactocin precursor peptide]-C-terminal glycyl-L-valyl-L-tyrosine + S-adenosyl-L-methionine = [mycofactocin precursor peptide]-C-terminal glycyl-N-{[2-(4-hydroxyphenyl)ethenyl]-3-methylbutanamide} + 5'-deoxyadenosine + L-methionine + CO2
